sitaxsentan
organism not stated, Comparative Toxicogenomics Database, MeSH C106276

Sitaxsentan results in decreased activity of protein:
- ABCB11, SLC10A1, SLCO1A2 (PMID 23721565)

Interactions in context:
- sitaxsentan binds to and results in decreased activity of EDNRA protein (PMID 12388107, 17234519)
